Biotransformation rule bt0336: 3-Hydroxyacyl-CoA -> 3-Ketoacyl-CoA (EAWAG-BBD)

Aerobic Likelihood: Likely
EAWAG-BBD Reaction(s):
- 3-Hydroxy-2-methylhexanoyl-CoA (CCCC(O)C(C)C(=O)SCCNC(=O)CCNC(=O)[C@H](O)C(C)(C)COP(O)(=O)OP(O)(=O)OC[C@H]1O[C@H]([C@H](O)[C@@H]1OP(O)(O)=O)n1cnc2c(N)ncnc12) => 2-Methyl-3-oxohexanoyl-CoA (CCCC(=O)C(C)C(=O)SCCNC(=O)CCNC(=O)[C@H](O)C(C)(C)COP(O)(=O)OP(O)(=O)OC[C@H]1O[C@H]([C@H](O)[C@@H]1OP(O)(O)=O)n1cnc2c(N)ncnc12) + 2H+ + 2e-; catalysed by 3-hydroxy-2-methylhexanoyl-CoA dehydrogenase (EC 1.1.-.-); reference: Wilkes H, Rabus R, Fischer T, Armstroff A, Behrends A, Widdel F. Arch Microbiol (2002) 177(3): 235-43.
- 3-Hydroxy-4-methyloctanoyl-CoA (CCCCC(C)C(O)CC(=O)SCCNC(=O)CCNC(=O)[C@H](O)C(C)(C)COP(O)(=O)OP(O)(=O)OC[C@H]1O[C@H]([C@H](O)[C@@H]1OP(O)(O)=O)n1cnc2c(N)ncnc12) => 4-Methyl-3-oxooctanoyl-CoA (CCCCC(C)C(=O)CC(=O)SCCNC(=O)CCNC(=O)[C@H](O)C(C)(C)COP(O)(=O)OP(O)(=O)OC[C@H]1O[C@H]([C@H](O)[C@@H]1OP(O)(O)=O)n1cnc2c(N)ncnc12) + 2H+ + 2 e-; catalysed by 3-hydroxy-4-methyloctanoyl-CoA dehydrogenase (EC 1.1.-.-); reference: Wilkes H, Rabus R, Fischer T, Armstroff A, Behrends A, Widdel F. Arch Microbiol (2002) 177(3): 235-43.
- 3-Hydroxy-5-methylhex-4-enoyl-CoA (CC(C)=CC(O)CC(=O)SCCNC(=O)CCNC(=O)[C@H](O)C(C)(C)COP(O)(=O)OP(O)(=O)OC[C@H]1O[C@H]([C@H](O)[C@@H]1OP(O)(O)=O)n1cnc2c(N)ncnc12) + NAD+ => 5-Methyl-3-oxo-4-hexenoyl-CoA (CC(C)=CC(=O)CC(=O)SCCNC(=O)CCNC(=O)[C@H](O)C(C)(C)COP(O)(=O)OP(O)(=O)OC[C@H]1O[C@H]([C@H](O)[C@@H]1OP(O)(O)=O)n1cnc2c(N)ncnc12) + NADH + H; catalysed by 3-hydroxyacyl-CoA dehydrogenase (EC 1.1.1.35); reference: Aguilar JA, Zavala AN, Diaz-Perez C, Cervantes C, Diaz-Perez AL, Campos-Garcia J. Appl Environ Microbiol (2006) 72(3): 2070-9.
- (3S)-3-Hydroxyadipyl-CoA (CC(C)(COP(O)(=O)OP(O)(=O)OC[C@H]1O[C@H]([C@H](O)[C@@H]1OP(O)(O)=O)n1cnc2c(N)ncnc12)[C@@H](O)C(=O)NCCC(=O)NCCSC(=O)CC(O)CCC([O-])=O) + NAD+ => 3-Oxoadipyl-CoA (CC(C)(COP(O)(=O)OP(O)(=O)OCC1OC(C(O)C1OP(O)(O)=O)n1cnc2c(N)ncnc12)C(O)C(=O)NCCC(=O)NCCSC(=O)CC(=O)CCC([O-])=O) + NADH + H+; catalysed by 3-hydroxyacyl-CoA dehydrogenase (EC 1.1.1.35).
- (3S)-3-Hydroxybutyryl-CoA (C[C@H](O)CC(=O)SCCNC(=O)CCNC(=O)[C@H](O)C(C)(C)COP(O)(=O)OP(O)(=O)OC[C@H]1O[C@H]([C@H](O)[C@@H]1OP(O)(O)=O)n1cnc2c(N)ncnc12) + NAD+ => Acetoacetyl-CoA (CC(=O)CC(=O)SCCNC(=O)CCNC(=O)[C@H](O)C(C)(C)COP(O)(=O)OP(O)(=O)OC[C@H]1O[C@H]([C@H](O)[C@@H]1OP(O)(O)=O)n1cnc2c(N)ncnc12) + NADH + H+; catalysed by acetoacetyl-CoA reductase (EC 1.1.1.36); reference: Shuto H, Fukui T, Saito T, Shirakura Y, Tomita K. Eur J Biochem (1981) 118(1): 53-9.
- 3-Hydroxypimelyl-CoA (CC(C)(COP(O)(=O)OP(O)(=O)OCC1OC(C(O)C1OP(O)(O)=O)n1cnc2c(N)ncnc12)C(O)C(=O)NCCC(=O)NCCSC(=O)CC(O)CCCC([O-])=O) + NAD+ => 3-Ketopimelyl-CoA (CC(C)(COP(O)(=O)OP(O)(=O)OC[C@H]1O[C@H]([C@H](O)[C@@H]1OP(O)(O)=O)n1cnc2c(N)ncnc12)[C@@H](O)C(=O)NCCC(=O)NCCSC(=O)CC(=O)CCCC([O-])=O) + NADH + H+; catalysed by 3-hydroxypimeloyl-CoA dehydrogenase (EC 1.1.1.259); reference: Harwood CS, Gibson J. J Bacteriol (1997) 179(2): 301-9.
- 2,4,4-Trimethyl-3-hydroxypentanoyl-CoA (CC(C(O)C(C)(C)C)C(=O)SCCNC(=O)CCNC(=O)[C@H](O)C(C)(C)COP(O)(=O)OP(O)(=O)OC[C@H]1O[C@H]([C@H](O)[C@@H]1OP(O)(O)=O)n1cnc2c(N)ncnc12) => 2,4,4-Trimethyl-3-oxopentanoyl-CoA (CC(C(=O)SCCNC(=O)CCNC(=O)[C@H](O)C(C)(C)COP(O)(=O)OP(O)(=O)OC[C@H]1O[C@H]([C@H](O)[C@@H]1OP(O)(O)=O)n1cnc2c(N)ncnc12)C(=O)C(C)(C)C) + 2H+ + 2e-; catalysed by 2,4,4-trimethyl-3-hydroxypentanoyl-CoA dehydrogenase (EC 1.1.-.-); reference: Solano-Serena F, Marchal R, Heiss S, Vandecasteele JP. J Appl Microbiol (2004) 97(3): 629-39.
Comments:
Oxidation via NAD+ in beta-oxidation. This rule is part of the beta oxidation super rule.
Similarities:
bt0002: secondary Alcohol --> Ketone